A compound

Properties:
* Formula: C17H15N3
* Exact mass: 261.1266
* Mol weight: 261.32

This compound is Yellow OB.
KEGG compound C19553
Also called: 1-[2-(2-Methylphenyl)diazenyl]-2-naphthalenamine

Cross-references:
* CAS: 131-79-3
* PubChem: 124490225
* ChEBI: 82555
